SmoR regulon
Oceanicola batsensis HTCC2597, RegPrecise 3

Biological process: Sorbitol utilization; Mannitol utilization
Effector: Sorbitol
Regulator family: LacI
Regulator locus tag: OB2597_06120
Regulog: SmoR - Rhodobacterales
Regulator type: Transcription factor
Size: 9 genes in 2 operons
Method: comparative genomics reconstruction; positions are relative to the first gene's start codon

Regulated operons:
- smoR. Site: AACTTGTCACGCGTAAAATC at -102 (score 5.1). Genes: smoR (OB2597_06120): Transcriptional regulator for sorbitol and mannitol utilization, LacI family.
- smoE-smoE-smoF-smoG-smoK-smoS-mtlK-mtlZ. Site: TTCTTTACGCGCGTCAAATT at -104 (score 5.5). Genes: smoE (OB2597_06125): Various polyols ABC transporter, substrate-binding protein; smoE (OB2597_06130): Various polyols ABC transporter, substrate-binding protein; smoF (OB2597_06135): Various polyols ABC transporter, inner membrane component 1; smoG (OB2597_06140): ABC sorbitol/mannitol transporter, inner membrane component 2; smoK (OB2597_06145): Various polyols ABC transporter, ATP-binding component; smoS (OB2597_06150): Sorbitol dehydrogenase (EC 1.1.1.14); mtlK (OB2597_06155): Mannitol dehydrogenase (EC 1.1.1.67); mtlZ (OB2597_06160): Fructokinase (EC 2.7.1.4).
